MNXR123259: Enoyl Coenzyme A Hydratase

Reaction: (3S)-hydroxy-(5Z-tetradecenoyl)-CoA (MNXM1101919) = (2E,5Z)-tetradecadienoyl-CoA (MNXM741789) + H2O (WATER)
Mass and charge balanced.
EC numbers: 4.2.1.17 (enoyl-CoA hydratase)

The same reaction in each source database:
- BiGG HMR_3235 (Enoyl Coenzyme A Hydratase): Cis-(3S)-Hydroxytetradec-5-Enoyl Coenzyme A = H2O H2O + Trans,Cis-Myristo-2,5-Dienoyl Coenzyme A
- BiGG HMR_3351 (Enoyl Coenzyme A Hydratase): Cis-(3S)-Hydroxytetradec-5-Enoyl Coenzyme A = H2O H2O + Trans,Cis-Myristo-2,5-Dienoyl Coenzyme A
- MetaCyc RXN0-5393: (S)-3-hydroxy-(5Z)-tetradecenoyl-CoA <=> (2E,5Z)-tetradec-2,5-enoyl-CoA + H2O
- Rhea 47452: (2E,5Z)-tetradecadienoyl-CoA + H2O = (3S)-hydroxy-(5Z-tetradecenoyl)-CoA
- ModelSEED rxn26331 (RXN0-5393.c): H2O + 2-trans,5-cis-tetradecadienoyl-CoA = 3-hydroxy-5-cis-tetradecenoyl-CoA
- VMH HMR_3235: Water + Trans,Cis-Myristo-2,5-Dienoyl Coenzyme A => Cis-(3S)-Hydroxytetradec-5-Enoyl Coenzyme A
- VMH HMR_3351: Water + Trans,Cis-Myristo-2,5-Dienoyl Coenzyme A => Cis-(3S)-Hydroxytetradec-5-Enoyl Coenzyme A
